Pathway figure: Fatty acid (FA) and ceramide synthetic pathway in autosomal recessive congenital ichthyosis converge on the corneocyte lipid envelope (CLE)
Paper: Cellular and Metabolic Basis for the Ichthyotic Phenotype in NIPAL4 (Ichthyin)–Deficient Canines. Elizabeth A. Mauldin, et al. Am J Pathol. 2018 Jun;188(6):1419-1429. PMC5971224, SF1
Text mining of the figure suggests these Homo sapiens genes: LIPN, ALOX12B, ELOVL4, TG, ALOXE3, SLC27A4, ALDH3A2, DGAT2, RTRAF, CERS3, NIPAL4, ABHD5

Caption: Fatty acid (FA) and ceramide synthetic pathway in autosomal recessive congenital ichthyosis converge on the corneocyte lipid envelope (CLE). A: Lipid metabolic pathway leading to formation of the CLE. Note close association of ichthyin and fatty acid transporter 4 (FATP4) in this pathway. B: Structure of the CLE and association to underlying cornified envelope (CE) (purple arrows). acylCer, ω-O-acylceramide; β-GlcCer'ase; β-glucocerebrosidase; FFA, free fatty acid; Glc, glucose; ω-acylGlcCer, ω-acyl-glucosylceramide; ω-OH-Cer, ω-hydroxyceramide; ω-OH-FA-CoA, ω-hydroxy-fatty acid-coenzyme A; ω-OH-FFA, ω-hydroxy-free fatty acid. Modified from Elias et al, with permission from Elsevier.
